Heme A biosynthesis in Sinorhizobium fredii (strain NBRC 101917 / NGR234)

Class: Porphyrin-containing compound metabolism

Sub-pathway: heme A from heme O
Step 1 of 1: Heme A synthase, gene ctaA (NGR_c10180), UniProt C3MA28, EC 1.17.99.9
  Fe(II)-heme o + 2 A + H2O => Fe(II)-heme a + 2 AH2 [RHEA:63388]
  Cofactors: heme b
  Location: Cell membrane; Multi-pass membrane protein
  Function: Catalyzes the conversion of heme O to heme A by two successive hydroxylations of the methyl group at C8. The first hydroxylation forms heme I, the second hydroxylation results in an unstable dihydroxymethyl group, which spontaneously dehydrates, resulting in the formyl group of heme A.
  Evidence for the pathway: by sequence model
